Menaquinone biosynthesis in Lactobacillus johnsonii (strain CNCM I-12250 / La1 / NCC 533)

Class: Quinol/quinone metabolism

Sub-pathway: menaquinol from 1,4-dihydroxy-2-naphthoate
Step 2 of 2: Demethylmenaquinone methyltransferase, gene menG (LJ_0053), UniProt Q74LY0, EC 2.1.1.163
  a 2-demethylmenaquinol + S-adenosyl-L-methionine = a menaquinol + S-adenosyl-L-homocysteine + H(+) [RHEA:42640]
  Function: Methyltransferase required for the conversion of demethylmenaquinol (DMKH2) to menaquinol (MKH2).
  Evidence for the pathway: by sequence model
